Benson2008_Arrhythmogenesis_Endocardial (BioModels MODEL1006230078)

Publication: PMID 17915298

This a model from the article:
The canine virtual ventricular wall: a platform for dissecting pharmacological effects on propagation and arrhythmogenesis.
Benson AP, Aslanidi OV, Zhang H, Holden AV. Prog Biophys Mol Biol 2008 Jan-Apr;96(1-3):187-208 17915298 ,
Abstract:
We have constructed computational models of canine ventricular cells and tissues, ultimately combining detailed tissue architecture and heterogeneous transmural electrophysiology. The heterogeneity is introduced by modifying the Hund-Rudy canine cell model in order to reproduce experimentally reported electrophysiological properties of endocardial, midmyocardial (M) and epicardial cells. These models are validated against experimental data for individual ionic current and action potential characteristics, and their rate dependencies. 1D and 3D heterogeneous virtual tissues are constructed, with detailed tissue architecture (anisotropy and orthotropy, due to fibre orientation and sheet structure) of the left ventricular wall wedge extracted from a diffusion tensor imaging data set. The models are used to study the effects of tissue heterogeneity and class III drugs on transmural propagation and tissue vulnerability to re-entry. We have determined relationships between the transmural dispersion of action potential duration (APD) and the vulnerable window in the 1D virtual ventricular wall, and demonstrated how changes in the transmural heterogeneity, and hence tissue vulnerability, can lead to generation of re-entry in the 3D ventricular wedge. Two class III drugs with opposite qualitative effects on transmural APD heterogeneity are considered: d-sotalol that increases transmural APD dispersion, and amiodarone that decreases it. Simulations with the 1D virtual ventricular wall show that under d-sotalol conditions the vulnerable window is substantially wider compared to amiodarone conditions, primarily in the epicardial region where unidirectional conduction block persists until the adjacent M cells are fully repolarised. Further simulations with the 3D ventricular wedge have shown that ectopic stimulation of the epicardial region results in generation of sustained re-entry under d-sotalol conditions, but not under amiodarone conditions or in control. Again, APD increase in M cells was identified as the major contributor to tissue vulnerability--re-entry was initiated primarily due to ectopic excitation propagating around the unidirectional conduction block in the M cell region. This suggests an electrophysiological mechanism for the anti- and proarrhythmic effects of the class III drugs: the relative safety of amiodarone in comparison to d-sotalol can be explained by relatively low transmural APD dispersion, and hence, a narrow vulnerable window and low probability of re-entry in the tissue.
This model was taken from the CellML repository and automatically converted to SBML.
The original model was: Benson AP, Aslanidi OV, Zhang H, Holden AV. (2008) - version=1.0
The original CellML model was created by:
Catherine Lloyd
The University of Auckland


Rules and equations
- d(V)/dt = -(naiont + kiont + caiont + clont)
- d(H)/dt = ah * (1 - H) - bh * H
- d(m)/dt = am * (1 - m) - bm * m
- d(J)/dt = aj * (1 - J) - bj * J
- d(d)/dt = (dss - d) / taud
- d(dp)/dt = (dpss - dp) / 10
- d(f)/dt = (fss - f) / tauf
- d(f2)/dt = (f2ss - f2) / tauf2
- d(fca)/dt = (fcass - fca) / taufca
- d(fca2)/dt = (fca2ss - fca2) / taufca2
- d(xr)/dt = (xrss - xr) / tauxr
- d(xs1)/dt = (xss - xs1) / tauxs
- d(xs2)/dt = (xss - xs2) / tauxs / 2
- d(ydv)/dt = ay * (1 - ydv) - by * ydv
- d(ydv2)/dt = ay2 * (1 - ydv2) - by2 * ydv2
- d(zdv)/dt = ay3 * (1 - zdv) - by3 * zdv
- d(AA)/dt = (AAss - AA) / 1
- d(mL)/dt = amL * (1 - mL) - bmL * mL
- d(hL)/dt = (hLss - hL) / 600
- d(ro)/dt = (ross - ro) / 3
- d(ri)/dt = (riss - ri) / tauri
- d(CaMKtrap)/dt = 0.05 * CaMKactive * (CaMKactive - CaMKtrap) - 6.8 * CaMKtrap
- d(Na_i)/dt = (-naiont) * AF / vmyo + CTNaCl
- d(K_i)/dt = (-kiont) * AF / vmyo + CTKCl
- d(Cl_i)/dt = clont * AF / vmyo + CTNaCl + CTKCl
- d(Ca_i)/dt = bmyo * ((-(ICab + IpCa - 2 * INaCa)) * AF / (vmyo * 2) + (ileak - iup) * vnsr / vmyo + idiff * vss / vmyo)
- d(Ca_ss)/dt = bss * ((-ICaL) * AF / (vss * 2) + irelcicr * vjsr / vss - idiff)
- d(Ca_nsr)/dt = iup - itr * vjsr / vnsr - ileak
- d(Ca_jsr)/dt = bcsqn * (itr - irelcicr)
- vcell = 1000 * pi * a * a * l
- ageo = 2 * pi * a * a + 2 * pi * a * l
- Acap = ageo * 2
- vmyo = vcell * 0.68
- vmito = vcell * 0.26
- vsr = vcell * 0.06
- vnsr = vcell * 0.0552
- vjsr = vcell * 0.0048
- vss = vcell * 0.02
- AF = Acap / F
- past = floor(time_Environment / stim_period) * stim_period
- i_Stim = {stim_amplitude if time_Environment - past >= stim_offset and time_Environment - past <= stim_offset + stim_duration; otherwise 0}
- GNa = {11.5 if tissue = 0; otherwise 4 * 11.5}
- gNa = GNa * m * m * m * H * J
- ah = {0 if V >= -40; otherwise 0.135 * exp((80 + V) / (-6.8))}
- aj = {0 if V >= -40; otherwise ((-1.2714) * exp(0.2444 * V) - 3.474 * exp((-0.04391) * V)) * 1 * (V + 37.78) / (1 + exp(0.311 * (V + 79.23)))}
- bh = {1 / (0.13 * (1 + exp((V + 10.66) / (-11.1)))) if V >= -40; otherwise 3.56 * exp(0.079 * V) + 3.1 * exp(0.35 * V)}
- bj = {0.3 * exp((-2.535) * V) / (1 + exp((-0.1) * (V + 32))) if V >= -40; otherwise 0.1212 * exp((-0.01052) * V) / (1 + exp((-0.1378) * (V + 40.14)))}
- am = 0.32 * 1 * (V + 47.13) / (1 - exp((-0.1) * (V + 47.13)))
- bm = 0.08 * exp((-V) / 11)
- ibarca = pca * 4 * (V - 15) * F * FonRT * (gacai * Ca_ss * exp(2 * (V - 15) * FonRT) - gacao * Ca_o) / (exp(2 * (V - 15) * FonRT) - 1)
- ICaL = {d^dp * f * f2 * fca * fca2 * ibarca if tissue = 0; otherwise d * f * f2 * fca * fca2 * ibarca}
- dss = 1 / (1 + exp((-(V - 4)) / 6.74))
- taud = 0.59 + 0.8 * exp(0.052 * (V + 13)) / (1 + exp(0.132 * (V + 13)))
- fss = 0.7 / (1 + exp((V + 17.12) / 7)) + 0.3
- f2ss = 0.77 / (1 + exp((V + 17.12) / 7)) + 0.23
- tauf = 1 / (0.2411 * exp(-(0.045 * (V - 9.6914))^2) + 0.0529)
- tauf2 = 1 / (0.0423 * exp(-(0.059 * (V - 18.5726))^2) + 0.0054)
- dpss = 9 - 8 / (1 + exp((-(V + 65)) / 3.4))
- fcass = 0.3 / (1 - ICaL / 0.05) + 0.55 / (1 + Ca_ss / 0.003) + 0.15
- fca2ss = 1 / (1 - ICaL / 0.01)
- taufca2 = 300 / (1 + exp((-ICaL - 0.175) / 0.04)) + 125
- gkr = 0.0138542 * sqrt(K_o / 5.4)
- r = 1 / (1 + exp((V + 10) / 15.4))
- xrss = 1 / (1 + exp((-(V + 10.085)) / 4.25))
- tauxr = 1 / (6 * (V - 1.7384) / (1 - exp((-0.136) * (V - 1.7384))) + 3 * (V + 38.3608) / (exp(0.1522 * (V + 38.3608)) - 1))
- gks = 0.0224077 * (1 + 0.6 / (1 + (3.8 / Ca_i)^1.4))
- xss = 1 / (1 + exp((-(V - 10.5)) / 24.7))
- tauxs = 1 / (7.61 * (V + 44.6) / (1 - exp((-9.97) * (V + 44.6))) + 3.6 * (V - 0.55) / (exp(0.128 * (V - 0.55)) - 1))
- rv = exp(V / 300)
- ay = 25 * exp((V - 40) / 25) / (1 + exp((V - 40) / 25))
- by = 25 * exp((-(V + 90)) / 25) / (1 + exp((-(V + 90)) / 25))
- ay2 = 0.03 / (1 + exp((V + 60) / 5))
- by2 = 0.2 * exp((V + 25) / 5) / (1 + exp((V + 25) / 5))
- ay3 = 0.0026 / (1 + exp((V + 61) / 5))
- by3 = 0.1 * exp((V + 25) / 5) / (1 + exp((V + 25) / 5))
- Ito = gitodv * ydv^3 * ydv2 * zdv * rv * (V - EK)
- sigma = (exp(Na_o / 67.3) - 1) / 7
- fnak = 1 / (1 + 0.1245 * exp((-0.1) * V * FonRT) + 0.0365 * sigma * exp((-V) * FonRT))
- INaK = ibarnak * fnak * 1 / (1 + (kmnai / Na_i)^2) * K_o / (K_o + kmko)
- ca_i_NaCa = 1.5 * Ca_i
- allo = 1 / (1 + (KmCa / ca_i_NaCa)^2)
- num = Na_i^3 * Ca_o * exp(eta * V * FonRT) - Na_o^3 * ca_i_NaCa * exp((eta - 1) * V * FonRT)
- denom1 = 1 + ksat * exp((eta - 1) * V * FonRT)
- denom2 = KmCao * Na_i^3 + KmNao^3 * ca_i_NaCa + KmNai^3 * Ca_o * (1 + ca_i_NaCa / KmCai)
- denom3 = KmCai * Na_o^3 * (1 + (Na_i / KmNai)^3) + Na_i^3 * Ca_o + Na_o^3 * ca_i_NaCa
- INaCa = NCXmax * allo * num / (denom1 * (denom2 + denom3))
- IKp = 0.00276 * (V - EK) / (1 + exp((7.488 - V) / 5.98))
- IpCa = ibarpca * Ca_i / (kmpca + Ca_i)
- ICab = 1.99508 * 4 * V * F * FonRT * (Ca_i * exp(2 * V * FonRT) - 0.341 * Ca_o) / (exp(2 * V * FonRT) - 1)
- Ito2_max = PCl * V * F * FonRT * (Cl_i - Cl_o * exp(V * FonRT)) / (1 - exp(V * FonRT))
- AAss = 1 / (1 + Kmto2 / Ca_ss)
- Ito2 = Ito2_max * AA
- IClb = GClb * (V - ECl)
- INal = GNaL * mL^3 * hL * (V - ENa)
- amL = 0.32 * 1 * (V + 47.13) / (1 - exp((-0.1) * (V + 47.13)))
- bmL = 0.08 * exp((-V) / 11)
- hLss = 1 / (1 + exp((V + 91) / 6.1))
- ENa = ln(Na_o / Na_i) / FonRT
- INa = gNa * (V - ENa)
- EK = ln(K_o / K_i) / FonRT
- EKs = ln((K_o + prnak * Na_o) / (K_i + prnak * Na_i)) / FonRT
- ak1 = 1.02 / (1 + exp(0.2385 * (V - EK - 59.215)))
- bk1 = (0.49124 * exp(0.08032 * (V - EK + 5.476)) + 1 * exp(0.06175 * (V - EK - 594.31))) / (1 + exp((-0.5143) * (V - EK + 4.753)))
- IK1 = 0.5 * sqrt(K_o / 5.4) * ak1 / (ak1 + bk1) * (V - EK)
- IKr = gkr * xr * r * (V - EK)
- IKs = gks * xs1 * xs2 * (V - EKs)
- ECl = (-ln(Cl_o / Cl_i)) / FonRT
- CaMKbound = CaMK0 * (1 - CaMKtrap) / (1 + Km / Ca_ss)
- CaMKactive = CaMKbound + CaMKtrap
- taufca = 10 * CaMKactive / (0.15 + CaMKactive) + 1 / (1 + Ca_ss / 0.003) + 0.5
- Grel = 3000 * vg
- vg = {1 / (1 + exp((ibarca + 13) / 5)) if tissue = 0; otherwise 1}
- cafac = 1 / (1 + exp((ICaL + 0.05) / 0.015))
- dro_inf = Ca_jsr^1.9 / (Ca_jsr^1.9 + (49.28 * Ca_ss / (Ca_ss + 0.0028))^1.9)
- dtau_rel = dtau_rel_max * CaMKactive / (KmCaMK + CaMKactive)
- ross = dro_inf / ((1 / ICaL)^2 + 1)
- riss = 1 / (1 + exp((Ca_ss - 4 + 0.002 * cafac) / 2.5))
- tauri = 3 + dtau_rel + (350 - dtau_rel) / (1 + exp((Ca_ss - 0.003 + 0.003 * cafac) / 2))
- irelcicr = Grel * ro * ri * (Ca_jsr - Ca_ss)
- dKmPLB = dKmPLBmax * CaMKactive / (KmCaMK + CaMKactive)
- dJup = dJupmax * CaMKactive / (KmCaMK + CaMKactive)
- iup = (dJup + 1) * iupmax * Ca_i / (Ca_i + Kmup - dKmPLB)
- ileak = iupmax * Ca_nsr / nsrmax
- idiff = (Ca_ss - Ca_i) / 0.2
- itr = (Ca_nsr - Ca_jsr) / 120
- CTNaCl = CTNaClmax * (ENa - ECl)^4 / ((ENa - ECl)^4 + 87.8251^4)
- CTKCl = CTKClmax * (EK - ECl) / (EK - ECl + 87.8251)
- bcsqn = 1 / (1 + kmcsqn * csqnbar / (Ca_jsr + kmcsqn)^2)
- bmyo = 1 / (1 + cbar * kmc / (Ca_i + kmc)^2 + kmt * tbar / (Ca_i + kmt)^2)
- bss = 1 / (1 + BSRmax * KmBSR / (KmBSR + Ca_ss)^2 + BSLmax * KmBSL / (KmBSL + Ca_ss)^2)
- caiont = ICaL + ICab + IpCa - 2 * INaCa
- naiont = INa + 3 * INaCa + 3 * INaK + INal
- kiont = IKr + IKs + IK1 + IKp - 2 * INaK + Ito + 0.5 * i_Stim
- clont = IClb + Ito2 + 0.5 * i_Stim

Parameters
time_Environment (time); F = 96485; K_o = 5.4; Ca_o = 1.8; Na_o = 140; Cl_o = 100; FonRT = 0.0374359; tissue = 0; V = -85.7818; l = 0.01; a = 0.0011; stim_offset = 0
stim_period = 1000; stim_duration = 3; stim_amplitude = -20; H = 0.987318; m = 0.00135654; J = 0.991925; d = 1.64013e-06; dp = 8.98231; f = 0.999962; fca = 0.978366; fca2 = 0.893053; f2 = 0.992235
pca = 0.000243; gacai = 1; gacao = 0.341; xr = 7.24074e-06; xs1 = 0.0198831; xs2 = 0.0198907; gitodv = 0.095; ydv = 0.0139708; ydv2 = 0.999965; zdv = 0.829206; kmnai = 10; kmko = 1.5
ibarnak = 0.61875; KmCa = 0.000125; NCXmax = 4.05; ksat = 0.27; eta = 0.35; KmNai = 12.3; KmNao = 87.5; KmCai = 0.0036; KmCao = 1.3; ibarpca = 0.0575; kmpca = 0.0005; PCl = 4e-07
AA = 0.000816605; Kmto2 = 0.1502; GClb = 0.000225; GNaL = 0.0065; mL = 0.00135654; hL = 0.261307; prnak = 0.01833; dtau_rel_max = 10; CaMK0 = 0.05; Km = 0.0015; KmCaMK = 0.15; CaMKtrap = 0.0211237
ro = 0; ri = 0.862667; dKmPLBmax = 0.00017; dJupmax = 0.75; iupmax = 0.004375; Kmup = 0.00092; nsrmax = 15; Na_i = 12.9724; CTNaClmax = 9.8443e-06; K_i = 135.47; CTKClmax = 7.0756e-06; Cl_i = 15.5921
Ca_i = 0.000121317; Ca_jsr = 1.73758; Ca_nsr = 1.83282; Ca_ss = 0.000122713; kmt = 0.0005; kmc = 0.00238; tbar = 0.07; cbar = 0.05; kmcsqn = 0.8; csqnbar = 10; BSRmax = 0.047; KmBSR = 0.00087
BSLmax = 1.124; KmBSL = 0.0087